Wipf1 (MGI:MGI:2178801)
Organism: Mus musculus
Type: Gene Ontology causal activity model

Annotated activities:
- Wipf1 acts causally upstream of or within response to other organism [mutant phenotype: PMID 22966049]
- Wipf1 acts causally upstream of or within actin filament-based movement [direct assay: PMID 12147689]
Other statements:
- Wipf1 (located in actin cytoskeleton) [direct assay: PMID 12147689]
- Wipf1 (located in actin filament) [direct assay: PMID 22966049]